# CRLF2
Organism: Homo sapiens
Protein name: Cytokine receptor-like factor 2

Ligands in cell-cell communication lists:
TSLP (Thymic stromal lymphopoietin): listed by CellCall (via LIANA), ConnectomeDB2025, Guide to Pharmacology (via LIANA), Kirouac 2010 (via LIANA), NicheNet v1, NicheNet v2, OmniPath ligrecextra, Qiao 2014, connectomeDB2020; secreted ligand; stimulation; PMID 26198769, 22915648, 28368013, 10570284, 29145629, 11418668, 23331499, 10881176, 10974032, 18988627
thymic stromal lymphopoietin (TSLP): listed by Kirouac 2010